varespladib
Cavia porcellus, Comparative Toxicogenomics Database, MeSH C117948

Varespladib results in decreased activity of protein:
- PLA2G2A (PMID 10027849)
